MNXR202309: reaction in the MetaNetX namespace

Reaction: ectocarpin C (MNXM1378775) = (15S)-hydroperoxy-(5Z,8Z,11Z,13E,17Z)-eicosapentaenoate (MNXM1378777)
Mass and charge balanced.
Compounds:
- ectocarpin C (MNXM1378775; chebi:194364), C20H29O4, charge -1, SMILES CC[C@H](O)[C@@H]1C[C@@H]2O[C@@H]2[C@H]1/C=C\C/C=C\C/C=C\CCCC(=O)[O-]
- (15S)-hydroperoxy-(5Z,8Z,11Z,13E,17Z)-eicosapentaenoate (MNXM1378777; chebi:194369), C20H29O4, charge -1, SMILES CC/C=C\C[C@@H](/C=C/C=C\C/C=C\C/C=C\CCCC(=O)[O-])OO

The same reaction in each source database:
- Rhea 75619: (15S)-hydroperoxy-(5Z,8Z,11Z,13E,17Z)-eicosapentaenoate = ectocarpin C
